# VPS33B-interacting protein in polarity and apical restriction
KEGG ortholog K23287
Symbol: VIPAS39, VPS16B

Diseases
Arthrogryposis, renal dysfunction, and cholestasis (H00950)

Functional classification
KEGG Orthology (KO) > Brite Hierarchies > Protein families: genetic information processing > Membrane trafficking
Membrane trafficking > Endosome - Lysosome transport > Others > Others

Genes in model organisms
Homo sapiens (human): VIPAS39
Mus musculus (house mouse): Vipas39
Drosophila melanogaster (fruit fly): Vps16B
Caenorhabditis elegans (nematode): spe-39
Rattus norvegicus (rat): Vipas39
Danio rerio (zebrafish): vipas39

References
Zhu GD et al. SPE-39 family proteins interact with the HOPS complex and function in lysosomal delivery. Mol Biol Cell 20:1223-40 (2009) doi:10.1091/mbc.E08-07-0728
